Insulin-mediated glucose transport
Signed pathway graph from NCI-PID. Organism: Homo sapiens.
Genes (8): AKT1, AKT2, ASIP, GSK3B, GYS1, PPP1CC, SLC2A4, TBC1D4

AKT1 activates or gives rise to (+) TBC1D4; GSK3B
AS160/14-3-3 is a complex of 14-3-3 family, TBC1D4
AKT2 activates or gives rise to (+) GSK3B
GSK3B activates or gives rise to (+) GYS1
AS160/CaM/Ca2+ is a complex of CaM/Ca2+, TBC1D4
PP1-C/PP-1G is a complex of Insulin Receptor/Insulin, PP-1G, PPP1CC
PP1-C/PP-1G activates or gives rise to (+) PP1-C/PP-1G/Glycogen
SLC2A4 is released or formed from AS160/CaM/Ca2+, SNARE/Synip, TC10/GTP/CIP4/Exocyst, ASIP, Atypical PKCs, TBC1D4, AS160/14-3-3, Insulin responsive Vesicles
SLC2A4 activates or gives rise to (+) glucose
Glycogen is released or formed from PP1-C/PP-1G/Glycogen, GSK3B
Glycogen activates or gives rise to (+) PP1-C/PP-1G/Glycogen